Organism: Paraburkholderia phytofirmans (strain DSM 17436 / LMG 22146 / PsJN) (Burkholderia phytofirmans)

Sub-pathway: pyridoxal 5'-phosphate from pyridoxamine 5'-phosphate
Step 1 of 1: Pyridoxine/pyridoxamine 5'-phosphate oxidase, gene pdxH (Bphyt_3221), UniProt B2SY78, EC 1.4.3.5
  pyridoxamine 5'-phosphate + O2 + H2O = pyridoxal 5'-phosphate + H2O2 + NH4(+) [RHEA:15817]
  pyridoxine 5'-phosphate + O2 = pyridoxal 5'-phosphate + H2O2 [RHEA:15149]
  Cofactors: FMN
  Evidence for the pathway: by sequence model

Sub-pathway: pyridoxal 5'-phosphate from pyridoxine 5'-phosphate
Step 1 of 1: Pyridoxine/pyridoxamine 5'-phosphate oxidase, gene pdxH (Bphyt_3221), UniProt B2SY78, EC 1.4.3.5
  pyridoxamine 5'-phosphate + O2 + H2O = pyridoxal 5'-phosphate + H2O2 + NH4(+) [RHEA:15817]
  pyridoxine 5'-phosphate + O2 = pyridoxal 5'-phosphate + H2O2 [RHEA:15149]
  Cofactors: FMN
  Evidence for the pathway: by sequence model

Pathway: pyridoxal 5'-phosphate salvage (cofactor metabolism) in Paraburkholderia phytofirmans (strain DSM 17436 / LMG 22146 / PsJN) (Burkholderia phytofirmans).
